MNXR135881: Lysophospholipase L2 (2-acylglycerophosphoethanolamine, n-C14:0)

Reaction: tetradecanoate + sn-glycero-3-phosphoethanolamine = 2-Acyl-sn-glycero-3-phosphoethanolamine tetradecanoyl + H2O
Not balanced or not checked.
Compounds:
- tetradecanoate (MNXM314; chebi:30807), C14H27O2, charge -1, SMILES CCCCCCCCCCCCCC(=O)[O-]
- sn-glycero-3-phosphoethanolamine (MNXM734941; chebi:143890), C5H14NO6P, charge 0, SMILES [NH3+]CCOP(=O)([O-])OC[C@H](O)CO
- 2-Acyl-sn-glycero-3-phosphoethanolamine tetradecanoyl (MNXM3446; seedM:cpd15337)
- H2O (WATER; mnx:WATER), H2O, charge 0, SMILES [H]O[H]
EC numbers: 3.1.1.5 (lysophospholipase)

The same reaction in each source database:
- ModelSEED rxn08839 (Lysophospholipase L2 (2-acylglycerophosphoethanolamine, n-C14:0); LPLIPAL2E140): H2O + 2-Acyl-sn-glycero-3-phosphoethanolamine tetradecanoyl = H+ + Glycerophosphoethanolamine + Myristic acid
